Text mining of the figure suggests these Homo sapiens genes: ELOVL3, ELOVL1, ELOVL4, CYP4F22, SLC27A4, CERS3, UGCG, PNPLA1, KDSR, SPTLC2, SPTLC1, SPTLC3, ABCA12, PHGDH, PSAT1, PSPH, SDR9C7, ALOXE3, ALOX12B

Caption: Acylceramide biosynthetic pathway. Genes in red have been associated with ichthyosis/erythrokeratoderma in humans. AGC = acylglucosylceramide; CLE = corneocyte lipid envelope; ULC = ultra-long-chain. For the chemical structures of all molecules in this figure, please refer to Xiao et al. [].
Paper: Clinical and biochemical footprints of inherited metabolic diseases. VI. Metabolic dermatoses. Carlos R. Ferreira, et al. Mol Genet Metab. ;134(1-2):87-95. PMC8578301, F1
Pathway figure: Clinical and biochemical footprints of inherited metabolic diseases. VI. Metabolic dermatoses.
